ent-kaur-16-en-19-ol + reduced [NADPH--hemoprotein reductase] + O2 = ent-kaur-16-en-19-al + oxidized [NADPH--hemoprotein reductase] + 2 H2O + H(+)
Rhea reaction RHEA:21304

Left side:
- ent-kaur-16-en-19-ol: CHEBI:15416; formula C20H32O, charge 0; SMILES C=C1C[C@@]23CC[C@@H]4[C@](C)(CO)CCC[C@@]4(C)[C@@H]2CC[C@H]1C3
- reduced [NADPH--hemoprotein reductase]: GENERIC:11964; reactive part FMNH2 (CHEBI:57618)
- O2 [dioxygen]: CHEBI:15379; formula O2, charge 0; SMILES O=O
Right side:
- ent-kaur-16-en-19-al: CHEBI:15418; formula C20H30O, charge 0; SMILES C=C1C[C@@]23CC[C@H]4[C@@](C)(CCC[C@@]4(C)C=O)[C@@H]2CC[C@H]1C3
- oxidized [NADPH--hemoprotein reductase]: GENERIC:11965; reactive part FMN (CHEBI:58210)
- H(+) [hydron]: CHEBI:15378; formula H, charge 1; SMILES [H+]
- 2 x H2O [water]: CHEBI:15377; formula H2O, charge 0; SMILES O
Reaction SMILES (left to right): [H][C@]12CC[C@]34CC(=C)[C@@H](CC[C@@]3([H])[C@]1(C)CCC[C@@]2(C)CO)C4.CC1=C(C)C=C2C(=C1)NC1=C(NC(=O)NC1=O)N2C[C@H](O)[C@H](O)[C@H](O)COP(=O)([O-])[O-].O=O>>[H]C(=O)[C@]1(C)CCC[C@]2(C)[C@]1([H])CC[C@]13CC(=C)[C@@H](CC[C@]12[H])C3.CC1=C(C)C=C2C(=C1)/N=C1/C(=O)[N-]C(=O)N=C1N2C[C@H](O)[C@H](O)[C@H](O)COP(=O)([O-])[O-].[H]O[H].[H]O[H].[H+]
Status: approved, chemically balanced.
Cross-references: MetaCyc RXN-5242; KEGG R06292
Comment: RHEA:21304 part of RHEA:32323

Enzymes curated in Swiss-Prot (6 proteins, 6 organisms):
- Arabidopsis thaliana (Mouse-ear cress): KO, Ent-kaurene oxidase, chloroplastic (Q93ZB2; physiological direction left-to-right; experimental; PMID:20698828, PMID:9952446)
- Gibberella fujikuroi (strain CBS 195.34 / IMI 58289 / NRRL A-6831) (Bakanae and foot rot disease fungus) (Fusarium fujikuroi): P450-4, Ent-kaurene oxidase P450-4 (S0E3D0; physiological direction left-to-right; experimental; PMID:11472927)
- Oryza sativa subsp. japonica (Rice): CYP701A6, Ent-kaurene oxidase 2 (Q5Z5R4; physiological direction left-to-right; experimental; PMID:22247270, PMID:22487175)
- Salvia miltiorrhiza (Chinese sage): KO, Ent-kaurene oxidase (A0A0G2RKY1; physiological direction left-to-right; experimental; PMID:26971881)
- Fusarium fujikuroi (Bakanae and foot rot disease fungus) (Gibberella fujikuroi): CYP503A1, Ent-kaurene oxidase (O94142; physiological direction left-to-right; by similarity)
- Gibberella intermedia (Bulb rot disease fungus) (Fusarium proliferatum): CYP503A1, Ent-kaurene oxidase (Q701P2; physiological direction left-to-right; by similarity)

Literature: PMID:9952446, PMID:22487175, PMID:2223832, PMID:1397591, PMID:22247270
